A KEGG ortholog group

Functional classification
KEGG Orthology (KO) > Brite Hierarchies > Protein families: metabolism > Protein phosphatases and associated proteins
Enzymes > 3. Hydrolases > 3.1  Acting on ester bonds > 3.1.3  Phosphoric-monoester hydrolases > 3.1.3.48  protein-tyrosine-phosphatase
Protein phosphatases and associated proteins > HAD phosphatases > EYAs

The ortholog described above: eyes absent homolog 2
KEGG ortholog K17620
Symbol: EYA2
EC: 3.1.3.48

Genes in model organisms
Homo sapiens (human): EYA2
Mus musculus (house mouse): Eya2
Rattus norvegicus (rat): Eya2
Danio rerio (zebrafish): eya2

Cross-references
GO: 0004725

References
Farabaugh SM et al. Eya2 is required to mediate the pro-metastatic functions of Six1 via the induction of TGF-beta signaling, epithelial-mesenchymal transition, and cancer stem cell properties. Oncogene 31:552-62 (2012) PMID:21706047
